Curated chemical-gene interactions, Comparative Toxicogenomics Database (part 5 of 8)
Organism: Homo sapiens

- [Sodium Chloride co-treated with the compound] results in decreased expression of and affects the localization of MAPK1 protein (PMID 38598786)
- [Sodium Chloride co-treated with the compound] results in decreased expression of MAPRE1 protein (PMID 38598786)
- [Sodium Chloride co-treated with the compound] results in increased expression of and affects the localization of MARCKS protein (PMID 38598786)
- [Sodium Chloride co-treated with the compound] results in increased expression of and affects the localization of MARCKSL1 protein (PMID 38598786)
- [the compound co-treated with Furaldehyde] results in decreased expression of and affects the localization of MARK2 protein (PMID 38598786)
- [Furaldehyde co-treated with the compound] results in decreased expression of MARS1 protein (PMID 38598786)
- [Sodium Chloride co-treated with the compound] results in decreased expression of and affects the localization of MARS1 protein (PMID 38598786)
- [Sodium Chloride co-treated with the compound] results in increased expression of MARS1 protein (PMID 38598786)
- [the compound co-treated with Furaldehyde] results in decreased expression of and affects the localization of MAST4 protein (PMID 38598786)
- [Sodium Chloride co-treated with the compound] results in decreased expression of and affects the localization of MAST4 protein (PMID 38598786)
- [the compound co-treated with Furaldehyde] results in increased expression of and affects the localization of MATR3 protein (PMID 38598786)
- [Sodium Chloride co-treated with the compound] results in decreased expression of and affects the localization of MATR3 protein (PMID 38598786)
- [Sodium Chloride co-treated with the compound] results in decreased expression of and affects the localization of MCTS1 protein (PMID 38598786)
- [the compound co-treated with Furaldehyde] results in increased expression of and affects the localization of MDH1 protein (PMID 38598786)
- [Sodium Chloride co-treated with the compound] results in decreased expression of MDH1 protein (PMID 38598786)
- [the compound co-treated with Furaldehyde] results in increased expression of and affects the localization of MDH2 protein (PMID 38598786)
- [the compound co-treated with Furaldehyde] results in increased expression of and affects the localization of ME1 protein (PMID 38598786)
- [Sodium Chloride co-treated with the compound] results in decreased expression of ME1 protein (PMID 38598786)
- [Furaldehyde co-treated with the compound] results in increased expression of ME2 protein (PMID 38598786)
- [Sodium Chloride co-treated with the compound] results in increased expression of ME2 protein (PMID 38598786)
- [Sodium Chloride co-treated with the compound] results in increased expression of and affects the localization of MEAK7 protein (PMID 38598786)
- [Furaldehyde co-treated with the compound] results in increased expression of MGST1 protein (PMID 38598786)
- [Sodium Chloride co-treated with the compound] results in increased expression of MGST1 protein (PMID 38598786)
- [the compound co-treated with Furaldehyde] results in decreased expression of and affects the localization of MPRIP protein (PMID 38598786)
- [Sodium Chloride co-treated with the compound] results in decreased expression of and affects the localization of MPRIP protein (PMID 38598786)
- [Sodium Chloride co-treated with the compound] results in increased expression of MPRIP protein (PMID 38598786)
- [the compound co-treated with Furaldehyde] results in decreased expression of and affects the localization of MPST protein (PMID 38598786)
- [Sodium Chloride co-treated with the compound] results in decreased expression of and affects the localization of MPST protein (PMID 38598786)
- [Sodium Chloride co-treated with the compound] results in increased expression of MPST protein (PMID 38598786)
- [Sodium Chloride co-treated with the compound] results in decreased expression of MSLN protein (PMID 38598786)
- [the compound co-treated with Furaldehyde] results in increased expression of and affects the localization of MSN protein (PMID 38598786)
- [Sodium Chloride co-treated with the compound] results in decreased expression of MSN protein (PMID 38598786)
- [Sodium Chloride co-treated with the compound] results in increased expression of and affects the localization of MSN protein (PMID 38598786)
- [Sodium Chloride co-treated with the compound] results in decreased expression of MTAP protein (PMID 38598786)
- [Furaldehyde co-treated with the compound] results in decreased expression of MTHFD1 protein (PMID 38598786)
- [Sodium Chloride co-treated with the compound] results in decreased expression of and affects the localization of MTHFD1 protein (PMID 38598786)
- [the compound co-treated with Furaldehyde] results in increased expression of and affects the localization of MVP protein (PMID 38598786)
- [Furaldehyde co-treated with the compound] results in decreased expression of MX1 protein (PMID 38598786)
- [Sodium Chloride co-treated with the compound] results in decreased expression of and affects the localization of MX1 protein (PMID 38598786)
- [Sodium Chloride co-treated with the compound] results in decreased expression of MX1 protein (PMID 38598786)
- [Furaldehyde co-treated with the compound] results in decreased expression of MX2 protein (PMID 38598786)
- [Sodium Chloride co-treated with the compound] results in decreased expression of and affects the localization of MX2 protein (PMID 38598786)
- [Sodium Chloride co-treated with the compound] results in decreased expression of MX2 protein (PMID 38598786)
- [the compound co-treated with Furaldehyde] results in increased expression of and affects the localization of MYBBP1A protein (PMID 38598786)
- [Sodium Chloride co-treated with the compound] results in decreased expression of and affects the localization of MYBBP1A protein (PMID 38598786)
- [Sodium Chloride co-treated with the compound] results in increased expression of MYBBP1A protein (PMID 38598786)
- [Furaldehyde co-treated with the compound] results in decreased expression of MYH10 protein (PMID 38598786)
- [the compound co-treated with Furaldehyde] results in increased expression of and affects the localization of MYH10 protein (PMID 38598786)
- [Sodium Chloride co-treated with the compound] results in decreased expression of and affects the localization of MYH10 protein (PMID 38598786)
- [Sodium Chloride co-treated with the compound] results in increased expression of MYH10 protein (PMID 38598786)
- [Furaldehyde co-treated with the compound] results in decreased expression of MYH9 protein (PMID 38598786)
- [the compound co-treated with Furaldehyde] results in increased expression of and affects the localization of MYH9 protein (PMID 38598786)
- [Sodium Chloride co-treated with the compound] results in decreased expression of and affects the localization of MYH9 protein (PMID 38598786)
- [Sodium Chloride co-treated with the compound] results in increased expression of MYH9 protein (PMID 38598786)
- [the compound co-treated with Furaldehyde] results in decreased expression of and affects the localization of MYL6 protein (PMID 38598786)
- [Sodium Chloride co-treated with the compound] results in decreased expression of and affects the localization of MYL6 protein (PMID 38598786)
- [the compound co-treated with Furaldehyde] results in increased expression of and affects the localization of MYO18A protein (PMID 38598786)
- [Sodium Chloride co-treated with the compound] results in increased expression of and affects the localization of MYO18A protein (PMID 38598786)
- [Furaldehyde co-treated with the compound] results in decreased expression of MYO1B protein (PMID 38598786)
- [Sodium Chloride co-treated with the compound] results in increased expression of MYO1B protein (PMID 38598786)
- [Furaldehyde co-treated with the compound] results in decreased expression of MYO1C protein (PMID 38598786)
- [Sodium Chloride co-treated with the compound] results in decreased expression of and affects the localization of MYO1C protein (PMID 38598786)
- [Sodium Chloride co-treated with the compound] results in increased expression of MYO1C protein (PMID 38598786)
- [Furaldehyde co-treated with the compound] results in decreased expression of MYO1E protein (PMID 38598786)
- [Sodium Chloride co-treated with the compound] results in decreased expression of and affects the localization of MYO1E protein (PMID 38598786)
- [the compound co-treated with Furaldehyde] results in decreased expression of and affects the localization of MYO5B protein (PMID 38598786)
- [Sodium Chloride co-treated with the compound] results in decreased expression of and affects the localization of MYO5B protein (PMID 38598786)
- [the compound co-treated with Furaldehyde] results in increased expression of and affects the localization of MYOF protein (PMID 38598786)
- [Sodium Chloride co-treated with the compound] results in decreased expression of MYOF protein (PMID 38598786)
- [Sodium Chloride co-treated with the compound] results in increased expression of and affects the localization of MYOF protein (PMID 38598786)
- [Furaldehyde co-treated with the compound] results in decreased expression of NAA15 protein (PMID 38598786)
- [the compound co-treated with Furaldehyde] results in increased expression of and affects the localization of NAA15 protein (PMID 38598786)
- [Sodium Chloride co-treated with the compound] results in increased expression of NAA15 protein (PMID 38598786)
- [Sodium Chloride co-treated with the compound] results in decreased expression of NACA protein (PMID 38598786)
- [Sodium Chloride co-treated with the compound] results in increased expression of and affects the localization of NACA protein (PMID 38598786)
- [the compound co-treated with Furaldehyde] results in decreased expression of and affects the localization of NAGK protein (PMID 38598786)
- [Sodium Chloride co-treated with the compound] results in decreased expression of and affects the localization of NAGK protein (PMID 38598786)
- [Furaldehyde co-treated with the compound] results in decreased expression of NAMPT protein (PMID 38598786)
- [Sodium Chloride co-treated with the compound] results in decreased expression of and affects the localization of NAMPT protein (PMID 38598786)
- [Sodium Chloride co-treated with the compound] results in decreased expression of NAMPT protein (PMID 38598786)
- [Sodium Chloride co-treated with the compound] results in increased expression of and affects the localization of NAP1L4 protein (PMID 38598786)
- [Sodium Chloride co-treated with the compound] results in decreased expression of and affects the localization of NARS1 protein (PMID 38598786)
- [Sodium Chloride co-treated with the compound] results in decreased expression of and affects the localization of NBEAL2 protein (PMID 38598786)
- [Sodium Chloride co-treated with the compound] results in decreased expression of NCCRP1 protein (PMID 38598786)
- [Furaldehyde co-treated with the compound] results in decreased expression of NCKAP1 protein (PMID 38598786)
- [Sodium Chloride co-treated with the compound] results in decreased expression of and affects the localization of NCKAP1 protein (PMID 38598786)
- [the compound co-treated with Furaldehyde] results in increased expression of and affects the localization of NCL protein (PMID 38598786)
- [Sodium Chloride co-treated with the compound] results in decreased expression of NCL protein (PMID 38598786)
- [Sodium Chloride co-treated with the compound] results in increased expression of and affects the localization of NCL protein (PMID 38598786)
- [Sodium Chloride co-treated with the compound] results in increased expression of and affects the localization of NDRG1 protein (PMID 38598786)
- [Furaldehyde co-treated with the compound] results in increased expression of NDUFS3 protein (PMID 38598786)
- [Sodium Chloride co-treated with the compound] results in increased expression of NDUFS3 protein (PMID 38598786)
- [the compound co-treated with Furaldehyde] results in decreased expression of and affects the localization of NEBL protein (PMID 38598786)
- [the compound co-treated with Furaldehyde] results in decreased expression of and affects the localization of NHERF1 protein (PMID 38598786)
- [Sodium Chloride co-treated with the compound] results in decreased expression of NHERF1 protein (PMID 38598786)
- [Sodium Chloride co-treated with the compound] results in increased expression of and affects the localization of NHSL3 protein (PMID 38598786)
- [Furaldehyde co-treated with the compound] results in decreased expression of NIBAN2 protein (PMID 38598786)
- [Sodium Chloride co-treated with the compound] results in decreased expression of and affects the localization of NIBAN2 protein (PMID 38598786)
- [the compound co-treated with Furaldehyde] results in increased expression of and affects the localization of NOLC1 protein (PMID 38598786)
- [Sodium Chloride co-treated with the compound] results in decreased expression of NOLC1 protein (PMID 38598786)
- [Sodium Chloride co-treated with the compound] results in increased expression of and affects the localization of NONO protein (PMID 38598786)
- [Furaldehyde co-treated with the compound] results in decreased expression of NOP56 protein (PMID 38598786)
- [the compound co-treated with Furaldehyde] results in increased expression of and affects the localization of NOP56 protein (PMID 38598786)
- [Furaldehyde co-treated with the compound] results in decreased expression of NOP58 protein (PMID 38598786)
- [Sodium Chloride co-treated with the compound] results in decreased expression of and affects the localization of NOP58 protein (PMID 38598786)
- [Furaldehyde co-treated with the compound] results in decreased expression of NPEPPS protein (PMID 38598786)
- [Sodium Chloride co-treated with the compound] results in decreased expression of and affects the localization of NPEPPS protein (PMID 38598786)
- [Sodium Chloride co-treated with the compound] results in decreased expression of NPEPPS protein (PMID 38598786)
- [the compound co-treated with Furaldehyde] results in increased expression of and affects the localization of NPM1 protein (PMID 38598786)
- [Sodium Chloride co-treated with the compound] results in decreased expression of and affects the localization of NPM1 protein (PMID 38598786)
- [Sodium Chloride co-treated with the compound] results in decreased expression of NPM1 protein (PMID 38598786)
- [Sodium Chloride co-treated with the compound] results in increased expression of and affects the localization of NPTN protein (PMID 38598786)
- [the compound co-treated with Furaldehyde] results in increased expression of and affects the localization of NSDHL protein (PMID 38598786)
- [Sodium Chloride co-treated with the compound] results in decreased expression of and affects the localization of NSF protein (PMID 38598786)
- [Sodium Chloride co-treated with the compound] results in increased expression of NSF protein (PMID 38598786)
- [Sodium Chloride co-treated with the compound] results in decreased expression of NSFL1C protein (PMID 38598786)
- [Sodium Chloride co-treated with the compound] results in increased expression of and affects the localization of NSFL1C protein (PMID 38598786)
- [Sodium Chloride co-treated with the compound] results in decreased expression of and affects the localization of NSUN2 protein (PMID 38598786)
- [Sodium Chloride co-treated with the compound] results in increased expression of NSUN2 protein (PMID 38598786)
- [Sodium Chloride co-treated with the compound] results in decreased expression of and affects the localization of NT5C2 protein (PMID 38598786)
- [Sodium Chloride co-treated with the compound] results in decreased expression of NUDC protein (PMID 38598786)
- [Sodium Chloride co-treated with the compound] results in increased expression of and affects the localization of NUDC protein (PMID 38598786)
- [Furaldehyde co-treated with the compound] results in decreased expression of OAS2 protein (PMID 38598786)
- [the compound co-treated with Furaldehyde] results in decreased expression of and affects the localization of OAS2 protein (PMID 38598786)
- [Sodium Chloride co-treated with the compound] results in decreased expression of and affects the localization of OAS3 protein (PMID 38598786)
- [Sodium Chloride co-treated with the compound] results in decreased expression of and affects the localization of OGDHL protein (PMID 38598786)
- [the compound co-treated with Furaldehyde] results in increased expression of and affects the localization of OLA1 protein (PMID 38598786)
- [Sodium Chloride co-treated with the compound] results in increased expression of and affects the localization of OLA1 protein (PMID 38598786)
- [Furaldehyde co-treated with the compound] results in increased expression of OPTN protein (PMID 38598786)
- [the compound co-treated with Furaldehyde] results in decreased expression of and affects the localization of OPTN protein (PMID 38598786)
- [Sodium Chloride co-treated with the compound] results in increased expression of OPTN protein (PMID 38598786)
- [the compound co-treated with Furaldehyde] results in decreased expression of and affects the localization of OTUB1 protein (PMID 38598786)
- [Sodium Chloride co-treated with the compound] results in increased expression of OXCT1 protein (PMID 38598786)
- [the compound co-treated with Furaldehyde] results in decreased expression of and affects the localization of OXSR1 protein (PMID 38598786)
- [the compound co-treated with Furaldehyde] results in increased expression of and affects the localization of P4HB protein (PMID 38598786)
- [Sodium Chloride co-treated with the compound] results in decreased expression of and affects the localization of P4HB protein (PMID 38598786)
- [Sodium Chloride co-treated with the compound] results in decreased expression of P4HB protein (PMID 38598786)
- [Sodium Chloride co-treated with the compound] results in decreased expression of and affects the localization of PA2G4 protein (PMID 38598786)
- [Furaldehyde co-treated with the compound] results in decreased expression of PABPC3 protein (PMID 38598786)
- [the compound co-treated with Furaldehyde] results in increased expression of and affects the localization of PABPC3 protein (PMID 38598786)
- [Sodium Chloride co-treated with the compound] results in decreased expression of PABPC3 protein (PMID 38598786)
- [Sodium Chloride co-treated with the compound] results in increased expression of and affects the localization of PABPC3 protein (PMID 38598786)
- [the compound co-treated with Furaldehyde] results in decreased expression of and affects the localization of PALLD protein (PMID 38598786)
- [the compound co-treated with Furaldehyde] results in increased expression of and affects the localization of PARK7 protein (PMID 38598786)
- [Sodium Chloride co-treated with the compound] results in decreased expression of PARK7 protein (PMID 38598786)
- [Sodium Chloride co-treated with the compound] results in decreased expression of and affects the localization of PC protein (PMID 38598786)
- [Sodium Chloride co-treated with the compound] results in increased expression of PC protein (PMID 38598786)
- [the compound co-treated with Furaldehyde] results in increased expression of and affects the localization of PCK2 protein (PMID 38598786)
- [Sodium Chloride co-treated with the compound] results in increased expression of PCK2 protein (PMID 38598786)
- [Sodium Chloride co-treated with the compound] results in decreased expression of PCNP protein (PMID 38598786)
- [Sodium Chloride co-treated with the compound] results in increased expression of and affects the localization of PCNP protein (PMID 38598786)
- [Furaldehyde co-treated with the compound] results in decreased expression of PDAP1 protein (PMID 38598786)
- [Sodium Chloride co-treated with the compound] results in decreased expression of PDAP1 protein (PMID 38598786)
- [Sodium Chloride co-treated with the compound] results in increased expression of and affects the localization of PDAP1 protein (PMID 38598786)
- [Furaldehyde co-treated with the compound] results in decreased expression of PDCD5 protein (PMID 38598786)
- [Sodium Chloride co-treated with the compound] results in decreased expression of PDCD5 protein (PMID 38598786)
- [Sodium Chloride co-treated with the compound] results in increased expression of and affects the localization of PDCD5 protein (PMID 38598786)
- [Furaldehyde co-treated with the compound] results in decreased expression of PDCD6IP protein (PMID 38598786)
- [Sodium Chloride co-treated with the compound] results in decreased expression of PDHA1 protein (PMID 38598786)
- [the compound co-treated with Furaldehyde] results in decreased expression of and affects the localization of PDIA3 protein (PMID 38598786)
- [Sodium Chloride co-treated with the compound] results in decreased expression of and affects the localization of PDIA3 protein (PMID 38598786)
- [Sodium Chloride co-treated with the compound] results in decreased expression of PDIA3 protein (PMID 38598786)
- [Sodium Chloride co-treated with the compound] results in decreased expression of PDIA4 protein (PMID 38598786)
- [Sodium Chloride co-treated with the compound] results in decreased expression of and affects the localization of PDIA6 protein (PMID 38598786)
- [Sodium Chloride co-treated with the compound] results in decreased expression of PDIA6 protein (PMID 38598786)
- [the compound co-treated with Furaldehyde] results in decreased expression of and affects the localization of PDLIM1 protein (PMID 38598786)
- [Sodium Chloride co-treated with the compound] results in decreased expression of PDLIM1 protein (PMID 38598786)
- [Sodium Chloride co-treated with the compound] results in increased expression of and affects the localization of PDLIM1 protein (PMID 38598786)
- [Sodium Chloride co-treated with the compound] results in increased expression of and affects the localization of PDLIM4 protein (PMID 38598786)
- [Sodium Chloride co-treated with the compound] results in decreased expression of and affects the localization of PDLIM5 protein (PMID 38598786)
- [Sodium Chloride co-treated with the compound] results in increased expression of and affects the localization of PDLIM7 protein (PMID 38598786)
- [the compound co-treated with Furaldehyde] results in decreased expression of and affects the localization of PEA15 protein (PMID 38598786)
- [Sodium Chloride co-treated with the compound] results in decreased expression of and affects the localization of PEBP1 protein (PMID 38598786)
- [Sodium Chloride co-treated with the compound] results in decreased expression of PEBP1 protein (PMID 38598786)
- [Sodium Chloride co-treated with the compound] results in increased expression of PEF1 protein (PMID 38598786)
- [Sodium Chloride co-treated with the compound] results in decreased expression of and affects the localization of PFN1 protein (PMID 38598786)
- [the compound co-treated with Furaldehyde] results in decreased expression of and affects the localization of PFN2 protein (PMID 38598786)
- [Sodium Chloride co-treated with the compound] results in decreased expression of and affects the localization of PFN2 protein (PMID 38598786)
- [Sodium Chloride co-treated with the compound] results in increased expression of PFN2 protein (PMID 38598786)
- [Furaldehyde co-treated with the compound] results in increased expression of PGAM5 protein (PMID 38598786)
- [the compound co-treated with Furaldehyde] results in increased expression of and affects the localization of PGD protein (PMID 38598786)
- [Sodium Chloride co-treated with the compound] results in decreased expression of and affects the localization of PGD protein (PMID 38598786)
- [the compound co-treated with Furaldehyde] results in increased expression of and affects the localization of PGK1 protein (PMID 38598786)
- [Sodium Chloride co-treated with the compound] results in decreased expression of and affects the localization of PGK1 protein (PMID 38598786)
- [Sodium Chloride co-treated with the compound] results in decreased expression of PGLS protein (PMID 38598786)
- [the compound co-treated with Furaldehyde] results in increased expression of and affects the localization of PGM1 protein (PMID 38598786)
- [the compound co-treated with Furaldehyde] results in increased expression of and affects the localization of PGM2 protein (PMID 38598786)
- [Sodium Chloride co-treated with the compound] results in decreased expression of PGM2 protein (PMID 38598786)
- [Sodium Chloride co-treated with the compound] results in decreased expression of and affects the localization of PHGDH protein (PMID 38598786)
- [Sodium Chloride co-treated with the compound] results in increased expression of and affects the localization of PHLDB2 protein (PMID 38598786)
- [Furaldehyde co-treated with the compound] results in increased expression of PHPT1 protein (PMID 38598786)
- [the compound co-treated with Furaldehyde] results in increased expression of and affects the localization of PICALM protein (PMID 38598786)
- [Sodium Chloride co-treated with the compound] results in decreased expression of PICALM protein (PMID 38598786)
- [Sodium Chloride co-treated with the compound] results in increased expression of and affects the localization of PICALM protein (PMID 38598786)
- [Sodium Chloride co-treated with the compound] results in increased expression of and affects the localization of PIEZO1 protein (PMID 38598786)
- [the compound co-treated with Furaldehyde] results in increased expression of and affects the localization of PITRM1 protein (PMID 38598786)
- [Sodium Chloride co-treated with the compound] results in increased expression of PITRM1 protein (PMID 38598786)
- [Sodium Chloride co-treated with the compound] results in decreased expression of and affects the localization of PKM protein (PMID 38598786)
- [the compound co-treated with Furaldehyde] results in decreased expression of and affects the localization of PKP1 protein (PMID 38598786)
- [Sodium Chloride co-treated with the compound] results in decreased expression of and affects the localization of PKP1 protein (PMID 38598786)
- [Sodium Chloride co-treated with the compound] results in increased expression of PKP1 protein (PMID 38598786)
- [Sodium Chloride co-treated with the compound] results in increased expression of and affects the localization of PKP2 protein (PMID 38598786)
- [Furaldehyde co-treated with the compound] results in decreased expression of PKP3 protein (PMID 38598786)
- [Sodium Chloride co-treated with the compound] results in decreased expression of and affects the localization of PLAA protein (PMID 38598786)
- [Sodium Chloride co-treated with the compound] results in increased expression of PLAA protein (PMID 38598786)
- [Furaldehyde co-treated with the compound] results in decreased expression of PLCD1 protein (PMID 38598786)
- [Sodium Chloride co-treated with the compound] results in decreased expression of and affects the localization of PLCD1 protein (PMID 38598786)
- [the compound co-treated with Furaldehyde] results in decreased expression of and affects the localization of PLD2 protein (PMID 38598786)
- [Sodium Chloride co-treated with the compound] results in increased expression of and affects the localization of PLD2 protein (PMID 38598786)
- [Sodium Chloride co-treated with the compound] results in increased expression of PLEC protein (PMID 38598786)
- [the compound co-treated with Furaldehyde] results in increased expression of and affects the localization of PLIN3 protein (PMID 38598786)
- [Sodium Chloride co-treated with the compound] results in decreased expression of PLIN3 protein (PMID 38598786)
- [Sodium Chloride co-treated with the compound] results in increased expression of and affects the localization of PLIN3 protein (PMID 38598786)

Compound: pyrogallol 1,3-dimethyl ether (MeSH C010120)
